TGF-Beta-induced post-translational modifications of Fli1
The impact of Fli1 deficiency on the pathogenesis of systemic sclerosis. Yoshihide Asano, et al. J Dermatol Sci. ;59(3):10.1016/j.jdermsci.2010.06.008. PMC3826615, Fig. 1

Schematic model of the TGF-β-induced post-translational modifications of Fli1. In quiescent fibroblasts, collagen gene expression is repressed by Fli1 occupancy of the collagen promoter. In response to TGF-β stimulation, PKC-δ is translocated into the nucleus and recruited to the COL1A2 promoter leading to phosphorylation of Fli1 at threonine 312. Phosphorylation of Fli1 is required for the subsequent PCAF-mediated acetylation of Fli1 at lysine 380. Acetylated Fli1 dissociates from the collagen promoter and is rapidly degraded through the proteasomal pathway, thereby enhancing collagen gene transcription.

Possible Homo sapiens genes, matched automatically to the figure's text: ADCY10, ADCY8, ADCY4, ADCY9, FLII, ADCY7, KAT2B, ADCY2, ABL1, ADCY6, ADCY1, ADCY5, ADCY3
